Peroxiredoxin-2 (gene PRDX2, UniProt P32119, HMDBP03017, locus 19p13.2); also called NKEF-B, Natural killer cell-enhancing factor B, PRP, TSA, Thiol-specific antioxidant protein, Thioredoxin peroxidase 1, Thioredoxin-dependent peroxide reductase 1

Organism: Homo sapiens
EC: 1.11.1.24
Location: Cytoplasm
General function: Involved in antioxidant activity
Specific function: Involved in redox regulation of the cell. Reduces peroxides with reducing equivalents provided through the thioredoxin system. It is not able to receive electrons from glutaredoxin. May play an important role in eliminating peroxides generated during metabolism. Might participate in the signaling cascades of growth factors and tumor necrosis factor-alpha by regulating the intracellular concentrations of H(2)O(2).
Domains: 1-cysPrx_C (PF10417), AhpC-TSA (PF00578)

Reactions:
R'-SH+ROOH = R'-S-S-R'+Water + ROH (experimental data)

Associated metabolites:
Calcium; Water

Gene Ontology:
Biological process: negative regulation of apoptotic process; removal of superoxide radicals; hydrogen peroxide catabolic process
Cellular component: cytoplasm
Function: catalytic activity; oxidoreductase activity; peroxiredoxin activity; oxidoreductase activity, acting on paired donors, with incorporation or reduction of molecular oxygen; antioxidant activity
Molecular function: thioredoxin peroxidase activity
Process: cell redox homeostasis; cellular homeostasis; cellular process

References:
PMID 15489334, PMID 19413330, PMID 8313871, PMID 1286667, PMID 9150948, PMID 8026862, PMID 12853451, PMID 8144038, PMID 8554614, PMID 11904290, PMID 17141802, PMID 10873855